Subunit: HBA2
Organism: Homo sapiens

Complexes listed under this subunit:
1. HBA1 x2, AHSP x2 [PDB; PDB:1z8u, PDB:3ia3, PDB:1y01]
2. Hemoglobin HbF Variant 1 complex: HBG1 x2, HBA1 x2 [ComplexPortal; PMID 881729, 14755292, 19740759]
3. Hemoglobin HbA2 complex: HBD x2, HBA1 x2 [ComplexPortal, PDB; PMID 11307949, 15449937, 14755292; PDB:1si4, PDB:1shr]
4. Hemoglobin E complex: HBE1 x2, HBA1 x2 [ComplexPortal, PDB; PMID 7543751, 11159543, 9665850, 14755292, 19740759; PDB:1a9w]
5. Hemoglobin HbF Variant 2 complex: HBG2 x2, HBA1 x2 [ComplexPortal, PDB; PMID 881729, 14755292, 19740759; PDB:4mqj, PDB:4mqk, PDB:1fdh, PDB:7qu4]